unm_m383 (ZFIN:ZDB-GENE-070117-227)
Organism: Danio rerio
Type: Gene Ontology causal activity model

Annotated activities:
- ZDB-GENE-070117-227 acts causally upstream of or within central nervous system maturation [PMID 9007242]
- ZDB-GENE-070117-227 acts causally upstream of or within ventricular system development [PMID 9007242]